MNXR177947: RXN66-82.c

Reaction: S-adenosyl-L-homocysteine + (R)-nicotine isomethonium ion = S-adenosyl-L-methionine + (S)-nicotine
Mass and charge balanced.
Compounds:
- S-adenosyl-L-homocysteine (MNXM1102167; chebi:57856), C14H20N6O5S, charge 0, SMILES NC1=NC=NC2=C1N=CN2[C@@H]1O[C@H](CSCC[C@H]([NH3+])C(=O)[O-])[C@@H](O)[C@H]1O
- (R)-nicotine isomethonium ion (MNXM19896; metacycM:CPD-3183), C11H18N2, charge 2, SMILES C[N+]1=CC=CC([C@H]2CCC[NH+]2C)=C1
- S-adenosyl-L-methionine (MNXM1363767; chebi:59789), C15H23N6O5S, charge 1, SMILES C[S+](CC[C@H]([NH3+])C(=O)[O-])C[C@H]1O[C@@H](N2C=NC3=C2N=CN=C3N)[C@H](O)[C@@H]1O
- (S)-nicotine (MNXM727560; chebi:59806), C10H15N2, charge 1, SMILES C[NH+]1CCC[C@H]1C1=CN=CC=C1
EC numbers: 2.1.1.49 (amine N-methyltransferase)

The same reaction in each source database:
- ModelSEED rxn26997 (RXN66-82.c): S-Adenosyl-L-methionine + Nicotine = S-Adenosyl-homocysteine + N-methylnicotinium ion
- ModelSEED rxn38687 (RXN66-82.d): S-Adenosyl-L-methionine + Nicotine = S-Adenosyl-homocysteine + N-methylnicotinium ion
- ModelSEED rxn38688 (RXN66-82.n): S-Adenosyl-L-methionine + Nicotine = S-Adenosyl-homocysteine + N-methylnicotinium ion
